Methionine metabolism

Organism: Theileria annulata Ankara
Source: Library of Apicomplexan Metabolic Pathways (LAMP)

Enzymes:
- S-adenosyl-methyltransferase; EC Number: 2.1.1.-; Gene id: TA02665
- S-adenosyl-methyltransferase; EC Number: 2.1.1.-; Gene id: TA18940
- Homocysteine S-methyltransferase; EC Number: 2.1.1.10; Gene id: Missing in annotation
- Methionine adenosyl transferase; EC Number: 2.5.1.6; Gene id: TA11070
- Adenosylhomocysteinase; EC Number: 3.3.1.1; Gene id: TA05430
- Met-tRNA ligase; EC Number: 6.1.1.10; Gene id: TA05325
- Met-tRNA ligase; EC Number: 6.1.1.10; Gene id: TA09735
- tRNA binding protein; EC Number: none; Gene id: TA11475
- other listed genes: TA08228, TA15418
- DNA (cytosine-5-)-methyltransferase; EC Number: 2.1.1.37; Gene id: TA09075
- mRNA(2'-D-methyladenosine-N6)-methyltransferase; EC Number: 2.1.1.62; Gene id: TA21155

Methionine, an essential amino acid in humans is also essential to all apicomplexans and need to be salvaged from the host. The methionine metabolism pathway in Piroplasma is essential for providing S-adenosylmethionine, the methyl group donor in various reactions. A metabolic capability which is present in Plasmodium falciparum and absent in Coccidia and Piroplasma is the synthesis of polyamines such as spermine and spermidine. This has been incorporated with methionine metabolism in MPMP (methionine and polyamine metabolism). The genes coding for the enzymes ornithine decarboxylase, arginine decarboxylase and spermine/spermidine synthase are absent in the genomes of Piroplasma. The back conversion of putrescine from spermine present in Coccidia is also absent in Piroplasma.
List of genes annotated as tRNA-Met in T. annulata genome
Examples of adenosylmethionine-dependent methyltransferases in Theileria annulata genome

Sources and fates of metabolites:
- substrate Methionine, from Host
- product Adenosine, used in Purine metabolism
